# TGIF1
Type: protein
Organism: Homo sapiens
Identifier: Q15583
Protein name: Homeobox protein TGIF1

Curated causal relations that act on it:
- ITCH (E3 ubiquitin-protein ligase Itchy homolog) up-regulates the activity of TGIF1 by ubiquitination.
  Evidence (PMID 20064471; Homo sapiens): Based on these observations, we suggest that a mechanism of protein stabilization might account for the accumulation of TGIF protein in response to TNF-alpha signaling.Next, we used three different approaches to investigate the possibility that Itch could contribute to the ability of TNF-alpha to promote TGIF stabilization. We also employed the experimental strategy combining the detection of monoubiquitinated and polyubiquitinated TGIF and found that mutation of K259 not only compromised monoubiquitination of TGIF by Itch but also enhanced its polyubiquitination.